MNXR173663: 2-chloroethanol:cytochrome c oxidoreductase

Reaction: chloroacetaldehyde + 2 Reduced cytochrome cL = 2-chloroethanol + 2 an oxidized cytochrome cL
Not balanced or not checked.
Compounds:
- chloroacetaldehyde (MNXM1816; chebi:27871), C2H3ClO, charge 0, SMILES O=CCCl
- Reduced cytochrome cL (MNXM726786; seedM:cpd19500)
- 2-chloroethanol (MNXM2318; chebi:28200), C2H5ClO, charge 0, SMILES OCCCl
- an oxidized cytochrome cL (MNXM8480; metacycM:Cytochromes-CL-Ox), H3Fe*, charge 3, SMILES [H][*]([H])([H])[Fe+3]
EC numbers: 1.1.2.7 (methanol dehydrogenase (cytochrome c))

The same reaction in each source database:
- ModelSEED rxn15990 (2-chloroethanol:cytochrome c oxidoreductase; R09128): 2-Chloroethanol + 2 Cytochrome cL = 2-Chloroethanal + 2 Reduced cytochrome cL
